Klk1b8
Organism: Mus musculus
Protein name: Kallikrein 1-related peptidase b8

Receptors in cell-cell communication lists:
Epor (Erythropoietin receptor): listed by LIANA mouse consensus, OmniPath ligrecextra; PMID 10374881
Ngfr (Tumor necrosis factor receptor superfamily member 16): listed by OmniPath ligrecextra
Ntrk1 (High affinity nerve growth factor receptor): listed by LIANA mouse consensus